Organism: Mus musculus

Ligands in cell-cell communication lists:
- Calca (Calcitonin gene-related peptide 1): listed by Baccin 2020, Cain 2020, CellTalkDB, ConnectomeDB2025, LIANA mouse consensus, NicheNet v1, OmniPath ligrecextra, Skelly 2018, Yuzwa 2016; inferred from the human pair; stimulation; secreted ligand; curators' verdict: not expressed; PMID 32219216, 12234182, 14668209, 8626685, 9620797, 10347248, 11693189, 17145710, 12196113, 3001670, 30209400, 27784654, 23597562, 16293613, 33602864
- Adm (Pro-adrenomedullin): listed by Baccin 2020, Cain 2020, ConnectomeDB2025, LIANA mouse consensus, NicheNet v1, OmniPath ligrecextra, Skelly 2018, Yuzwa 2016; inferred from the human pair; stimulation; secreted ligand; curators' verdict: incorrect; PMID 7592696, 9620797, 10347248, 11693189, 32296767
- Adm2 (Protein ADM2): listed by Baccin 2020, Cain 2020, CellTalkDB, ConnectomeDB2025, LIANA mouse consensus, NicheNet v1, OmniPath ligrecextra, Skelly 2018; inferred from the human pair; stimulation; secreted ligand; curators' verdict: not expressed; PMID 14615490, 29059473, 21658025, 32296767
- Calcb (Calcitonin gene-related peptide 2): listed by Baccin 2020, Cain 2020, ConnectomeDB2025, NicheNet v1, Skelly 2018, Yuzwa 2016; inferred from the human pair; other ligand; curators' verdict: not expressed; PMID 27784654, 12196113
- Iapp (Islet amyloid polypeptide): listed by LIANA mouse consensus, NicheNet v1, OmniPath ligrecextra; predicted
- Adcyap1 (Pituitary adenylate cyclase-activating polypeptide): listed by NicheNet v1; predicted
- Avp (Vasopressin-neurophysin 2-copeptin): listed by NicheNet v1; predicted
- Cga (Glycoprotein hormones alpha chain): listed by NicheNet v1; predicted
- Crh (Corticotropin-releasing hormone): listed by NicheNet v1; predicted
- Fshb (Follitropin subunit beta): listed by NicheNet v1; predicted
- Gcg (Pro-glucagon): listed by NicheNet v1; predicted
- Ghrh (Somatoliberin): listed by NicheNet v1; predicted
- Gip (Gastric inhibitory polypeptide): listed by NicheNet v1; predicted
- Insl3 (Insulin-like 3): listed by NicheNet v1; predicted
- Lhb (Lutropin subunit beta): listed by NicheNet v1; predicted
- Nps (Neuropeptide S): listed by NicheNet v1; predicted
- Pomc (Pro-opiomelanocortin): listed by NicheNet v1; predicted
- Pth (Parathyroid hormone): listed by NicheNet v1; predicted
- Pth2 (Tuberoinfundibular peptide of 39 residues): listed by NicheNet v1; predicted
- Pthlh (Parathyroid hormone-related protein): listed by NicheNet v1; predicted
- Rln1 (Prorelaxin 1): listed by NicheNet v1; predicted
- Rln3 (Relaxin-3): listed by NicheNet v1; predicted
- Sct (Secretin): listed by NicheNet v1; predicted
- Tshb (Thyrotropin subunit beta): listed by NicheNet v1; predicted
- Vip (VIP peptides): listed by NicheNet v1; predicted

Receptor: Calcrl
Protein name: Calcitonin gene-related peptide type 1 receptor